GINsim logical model, repository sybila/biodivine-boolean-models: Tdev_2oct2019 (part 1 of 2)


Species
- CEBPb: levels 0-1
- CEBPa: levels 0-1. - Bcl11b: Bcl11b-/- LSK, Bcl11b OE and subsequent in vitro diff into T cells (DLL4-IL7 medium), mRNA analysis, Ikawa, T. et al. An essential developmental checkpoint for production of the T cell lineage. Science 329, 93–6 (2010).  - Gata3: Bcl2-transgenic thymocytes, Gata3 OE and culture with OP9 stromal cells or OP9-DL1 (to assess Gata3 Notch-dep and indep functions), mRNA analysis, Taghon, T., Yui, M. a & Rothenberg, E. V. Mast cell lineage diversion of T lineage precursors by the essential T cell transcription factor GATA-3. Nat. Immunol. 8, 845–55 (2007).  -IL-7: Bcl11b-/-  FL LSK, Bcl11b
- Id2: levels 0-1. - Bcl11b: BCL11b-/- DP thymocytes, mRNA expression profiling, ChIP-seq using Bcl11b-Ab (in WT thymocytes). Kastner, P. et al. Bcl11b represses a mature T-cell gene expression program in immature CD4(+)CD8(+) thymocytes. Eur. J. Immunol. 40, 2143–54 (2010).  -Pu.1: Thy1+ fetal thymocytes; PU.1 OE + mRNA expression analysis. Franco, C. B. et al. Notch/Delta signaling constrains reengineering of pro-T cells by PU.1. Proc. Natl. Acad. Sci. U. S. A. 103, 11993–8 (2006).  -Gfi1: Gfi1-/-thymocytes and Gfi-/- DP, mRNA expression analysis. Yücel, R., Karsunky, H., Klein-Hitpass, L. & Möröy, T. The tran
- Id1: levels 0-1. -Gfi1: Gfi1-/-thymocytes and Gfi-/- DP, mRNA expression analysis. Yücel, R., Karsunky, H., Klein-Hitpass, L. & Möröy, T. The transcriptional repressor Gfi1 affects development of early, uncommitted c-Kit+ T cell progenitors and CD4/CD8 lineage decision in the thymus. J. Exp. Med. 197, 831–44 (2003).
- Id3: levels 0-1. -Delta: Thy1+ fetal thymocytes; in vitro culture (+/-DL1) + mRNA expression analysis. Franco, C. B. et al. Notch/Delta signaling constrains reengineering of pro-T cells by PU.1. Proc. Natl. Acad. Sci. U. S. A. 103, 11993–8 (2006).  Bcl2-transgenic thy mocytes; in vitro culture (+/-DL1) + mRNA expression analysis. Taghon, T., Yui, M. a & Rothenberg, E. V. Mast cell lineage diversion of T lineage precursors by the essential T cell transcription factor GATA-3. Nat. Immunol. 8, 845–55 (2007).  -Scl/Lyl/E: human AML cells; Lyl1 OE + mRNA expression analysis. San-Marina, S., Han, Y., Suarez Saiz, F.
- Scl: levels 0-1. - GFi1: zebrafish embryos; Gfi1KD, in situ RNA hybridization. Wei, W. et al. Gfi1.1 regulates hematopoietic lineage differentiation during zebrafish embryogenesis. Cell Res. 18, 677–85 (2008).  - Gata 3: Bcl2-transgenic thymocytes, Gata3 OE and culture with OP9 stromal cells or OP9-DL1 (to assess Gata3 Notch-dep and indep functions), mRNA analysis, Taghon, T., Yui, M. a & Rothenberg, E. V. Mast cell lineage diversion of T lineage precursors by the essential T cell transcription factor GATA-3. Nat. Immunol. 8, 845–55 (2007).  - Bcl11b: Bcl11b KO DN2a and DN2b; mRNA expression analysis. Li, L. e
- Scl_E2A: levels 0-1
- Lmo2: levels 0-1. -GFi1: zebrafish embryos; Gfi1KD, in situ RNA hybridization. Wei, W. et al. Gfi1.1 regulates hematopoietic lineage differentiation during zebrafish embryogenesis. Cell Res. 18, 677–85 (2008).  -PU.1: 293T cell line, 416B myeloid cell line; PU.1 OE + Lmo2 promoter activity measurements, ChIP using PU.1 Ab. Landry, J.-R. et al. Expression of the leukemia oncogene Lmo2 is controlled by an array of tissue-specific elements dispersed over 100 kb and bound by Tal1/Lmo2, Ets, and Gata factors. Blood 113, 5783–92 (2009).  Spi1-/- DN1, DN2a, DN2b. mRNA analysis. Champhekar et al. Regulation of early T-
- Gfi1b: levels 0-1. -Bcl11b: Bcl11b -/- thymocytes; mRNA expression analysis. ﻿L. Li, M. Leid, and E. V. Rothenberg, An early T cell lineage commitment checkpoint dependent on the transcription factor Bcl11b, Science, vol. 329, no. 5987, pp. 89–93, 2010.  -Gata3: Bcl2-transgenic thymocytes, Gata3 OE and culture with OP9 stromal cells or OP9-DL1 (to assess Gata3 Notch-dep and indep functions), mRNA analysis, Taghon, T., Yui, M. a & Rothenberg, E. V. Mast cell lineage diversion of T lineage precursors by the essential T cell transcription factor GATA-3. Nat. Immunol. 8, 845–55 (2007).  E2A-/- T cell lymphoma; Gata3
- Kit: levels 0-1. - IL-7: FL LSK; in vitro T-cell culture + IL7 drop, mRNA analysis, Ikawa, T. et al. An essential developmental checkpoint for production of the T cell lineage. Science 329, 93–6 (2010).  -Bcl11b: FL LSK; Bcl11b OE, in vitro T-cell culture, surface expression analysis using flow cytometry. Ikawa, T. et al. An essential developmental checkpoint for production of the T cell lineage. Science 329, 93–6 (2010).  - Gata3: Bcl2-transgenic thymocytes, Gata3 OE and culture with OP9 stromal cells or OP9-DL1 (to assess Gata3 Notch-dep and indep functions), mRNA analysis. Taghon, T., Yui, M. a & Rothenberg
- Flt3: levels 0-1
- Pu.1: symbol Pu1; levels 0-2. -IL-7Ra: FL LSK, in vitro T-cell culture + IL7 drop, mRNA analysis, Ikawa, T. et al. An essential developmental checkpoint for production of the T cell lineage. Science 329, 93–6 (2010).  -Bcl11b: FL LSK; Bcl11b OE, in vitro T-cell culture, mRNA analysis. Ikawa, T. et al. An essential developmental checkpoint for production of the T cell lineage. Science 329, 93–6 (2010).  -Ikaros: Ikaros-/- LSK, mRNA expression analysis. Spooner, C. J., Cheng, J. X., Pujadas, E., Laslo, P. & Singh, H. A recurrent network involving the transcription factors PU.1 and Gfi1 orchestrates innate and adaptive immune
- Lyl1: levels 0-1. -Lmo2: Lmo2/Mx/YFP transgenic DN3 leukemic cells; mRNA expression analysis.  McCormack, M. P. et al. The Lmo2 oncogene initiates leukemia in mice by inducing thymocyte self-renewal. Science 327, 879–83 (2010).  -PU.1: 416B cell line; ChIP using Pu.1 Ab, Lyl promoter activity measurements (wt/mut PU.1 site). Landry, J.-R. et al. Expression of the leukemia oncogene Lmo2 is controlled by an array of tissue-specific elements dispersed over 100 kb and bound by Tal1/Lmo2, Ets, and Gata factors. Blood 113, 5783–92 (2009).  Spi1-/- DN1, DN2a, DN2b. mRNA analysis. Champhekar et al. Regulation of early
- Hhex: levels 0-1. -Lmo2: Lmo2/Mx/YFP transgenic DN3 leukemic cells; mRNA expression analysis.  McCormack, M. P. et al. The Lmo2 oncogene initiates leukemia in mice by inducing thymocyte self-renewal. Science 327, 879–83 (2010).  -Hhex: 416B progenitor cell line; analysis of Hhex enhancer containing Scl sites. Donaldson, I. J. et al. Genome-wide identification of cis-regulatory sequences controlling blood and endothelial development. Hum. Mol. Genet. 14, 595–601 (2005).  HPC-7 progenitor cell line; ChIP-Seq using Scl Ab on putative enhancer. Wilson, N. K. et al. The transcriptional program controlled by the stem
- Ikaros: levels 0-1. -Pu.1: Thy1+ fetal thymocytes; PU.1 OE + mRNA expression analysis. Franco, C. B. et al. Notch/Delta signaling constrains reengineering of pro-T cells by PU.1. Proc. Natl. Acad. Sci. U. S. A. 103, 11993–8 (2006).  Spi1-/- DN1, DN2a, DN2b. mRNA analysis. Champhekar et al. Regulation of early T-lineage gene expression and developmental progression by the progenitor cell transcription factor. Genes & Development 29:832–848 (2015)  FLDN1, FLDN2a, FLDN2b, ThyDN3, ThyDP. ChIP-seq using Ab against PU.1. Zhang J. et al. Dynamic transformations of genome-wide epigenetic marking and transcriptional contr
- EBF1: levels 0-1. - Stat5: IL7Ra-/- pre-pro B-cells, constitutive IL7 signalling activation + mRNA expression analysis, Kikuchi, K., Lai, A. Y., Hsu, C.-L. & Kondo, M. IL-7 receptor signaling is necessary for stage transition in adult B cell development through up-regulation of EBF. J. Exp. Med. 201, 1197–203 (2005).  -Delta: FL Lin-/Kit+ cells; in vitro culture (+/- DL1) + mRNA expression analysis. Taghon, T. N., David, E.-S., Zúñiga-Pflücker, J. C. & Rothenberg, E. V. Delayed, asynchronous, and reversible T-lineage specification induced by Notch/Delta signaling. Genes Dev. 19, 965–78 (2005).  -Notch1: LSK BM
- Pax5: levels 0-1
- Foxo1: levels 0-1
- Bcl11a: levels 0-1. -Pu.1: Thy1+ fetal thymocytes; PU.1 OE + mRNA expression analysis. Franco, C. B. et al. Notch/Delta signaling constrains reengineering of pro-T cells by PU.1. Proc. Natl. Acad. Sci. U. S. A. 103, 11993–8 (2006).  - Gata3: Gata3-/- and Gata3+/- in vivo and OP9/Delta coculture + quantitative RT-PCR Garcia-Ojeda, M. et al. ﻿GATA-3 promotes T-cell specification by repressing B-cell potential in pro – T cells in mice. Blood 121, 10, 1749-1759 (2013)
- E2A_gene: levels 0-1. -Delta (weak): Bcl2-transgenic thymocytes; in vitro culture (+/-DL1) + mRNA expression analysis. Taghon, T., Yui, M. a & Rothenberg, E. V. Mast cell lineage diversion of T lineage precursors by the essential T cell transcription factor GATA-3. Nat. Immunol. 8, 845–55 (2007).
- E2A_protein: levels 0-1
- Ets1: levels 0-1. -Pu.1: Thy1+ fetal thymocytes; PU.1 OE + mRNA expression analysis. Franco, C. B. et al. Notch/Delta signaling constrains reengineering of pro-T cells by PU.1. Proc. Natl. Acad. Sci. U. S. A. 103, 11993–8 (2006).  E15.5 fetal thymocytes (DN2, DN3), expressing PU.1, in OP9-DL1 or OP9-control. mRNA analysis. Scid.adh.2C2 cells, expressing PU.1, cultured with or without GSI. mRNA analysis. Morales del Real et al, Architecture of a lymphomyeloid developmental switch controlled by PU.1, Notch and Gata3. Development 140, 1207-1219 (2013)  Spi1-/- DN1, DN2a, DN2b. mRNA analysis. Champhekar et al. Regu
- Myb: levels 0-1. -Pu.1: Thy1+ fetal thymocytes; PU.1 OE + mRNA expression analysis. Franco, C. B. et al. Notch/Delta signaling constrains reengineering of pro-T cells by PU.1. Proc. Natl. Acad. Sci. U. S. A. 103, 11993–8 (2006).
- prog_ass_Eprot: levels 0-1. -Lmo2: Lmo transgenic immature T-cell line; EMSA assay using Lmo2 and Tal1 Ab. Post-transcriptional regulatory interaction.  Grütz, G. G. et al. The oncogenic T cell LIM-protein Lmo2 forms part of a DNA-binding complex specifically in immature T cells. EMBO J. 17, 4594–605 (1998).   Lmo2/Mx/YFP transgenic DN3 leukemic cells; mRNA expression analysis.  McCormack, M. P. et al. The Lmo2 oncogene initiates leukemia in mice by inducing thymocyte self-renewal. Science 327, 879–83 (2010).  -Lyl1 Lyl-/- and wt thymocytes; mRNA expression analysis. Zohren, F. et al. The transcription factor Lyl-1 regul
- CD25: levels 0-1. - Delta: FL Lin-Kit+ cells; in vitro culture (+/- DL1) + surface expression analysis using flow cytometry Taghon, T. N., David, E.-S., Zúñiga-Pflücker, J. C. & Rothenberg, E. V. Delayed, asynchronous, and reversible T-lineage specification induced by Notch/Delta signaling. Genes Dev. 19, 965–78 (2005).  DN3 thymocytes with inhibitor of Notch signalling (DNMAML); surface expression analysis using flow cytometry. Maillard, I. et al. The requirement for Notch signaling at the beta-selection checkpoint in vivo is absolute and independent of the pre-T cell receptor. J. Exp. Med. 203, 2239–45 (2006)
- Runx3: levels 0-1. - Scl/Lyl/E: SCL-/- yolk sac cell line; Scl OE + mRNA expression profiling 	yolk sac / FL; ChIP using Scl Ab. Landry, J.-R. et al. Runx genes are direct targets of Scl/Tal1 in the yolk sac and fetal liver. Blood 111, 3005–14 (2008).  -Pu.1: Thy1+ fetal thymocytes; PU.1 OE + mRNA expression analysis. Franco, C. B. et al. Notch/Delta signaling constrains reengineering of pro-T cells by PU.1. Proc. Natl. Acad. Sci. U. S. A. 103, 11993–8 (2006).  -Delta: human postnatal thymocytes, OP9-DL1 coculture with various concentrations of GSI, mRNA expression analysis. Van de Walle, I. et al. An early decr
- Gata3: levels 0-2. -Stat5: Stat5 -/- Th2 cells (stimulated with IL-2 and IL-33); flow cytometry with intracellular staining with GATA3 Ab + ChIP with Stat5 Ab. Guo, L. et al. IL-1 family members and STAT activators induce cytokine production by Th2 , Th17 , and Th1 cells. 106, (2009). http://www.ncbi.nlm.nih.gov/pubmed/19666510  -Gfi1b: E2A-/- T cell lymphoma; Gfi1b OE, mRNA expression analysis. Xu, W. & Kee, B. L. Growth factor independent 1B (Gfi1b) is an E2A target gene that modulates Gata3 in T-cell lymphomas. Blood 109, 4406–14 (2007).  -Delta [absent in humans]: FL Lin-Kit+ cells; in vitro culture (+/- DL1
- TCF1: levels 0-1. - Gata3:  Bcl2-transgenic thymocytes, Gata3 OE and culture with OP9 stromal cells or OP9-DL1 (to assess Gata3 Notch-dep and indep functions), mRNA analysis, Taghon, T., Yui, M. a & Rothenberg, E. V. Mast cell lineage diversion of T lineage precursors by the essential T cell transcription factor GATA-3. Nat. Immunol. 8, 845–55 (2007).     -TCF1: LSK cells; TCF-1 OE + mRNA expression analysis, ChIP using TCf-1 Ab. Weber, B. N. et al. A critical role for TCF-1 in T-lineage specification and differentiation. Nature 476, 63–8 (2011).  - IL-7: FL LSK, in vitro T-cell culture + IL7 drop, mRNA analysi
- HEB_gene: levels 0-1. -Pu.1: Thy1+ fetal thymocytes; PU.1 OE + mRNA expression analysis. Franco, C. B. et al. Notch/Delta signaling constrains reengineering of pro-T cells by PU.1. Proc. Natl. Acad. Sci. U. S. A. 103, 11993–8 (2006).  Spi1-/- DN1, DN2a, DN2b. mRNA analysis. Champhekar et al. Regulation of early T-lineage gene expression and developmental progression by the progenitor cell transcription factor. Genes & Development 29:832–848 (2015)  FLDN1, FLDN2a, FLDN2b, ThyDN3, ThyDP. ChIP-seq using Ab against PU.1. Zhang J. et al. Dynamic transformations of genome-wide epigenetic marking and transcriptional contr
- HEB: levels 0-1. -Pu.1: Thy1+ fetal thymocytes; PU.1 OE + mRNA expression analysis. Franco, C. B. et al. Notch/Delta signaling constrains reengineering of pro-T cells by PU.1. Proc. Natl. Acad. Sci. U. S. A. 103, 11993–8 (2006).  Spi1-/- DN1, DN2a, DN2b. mRNA analysis. Champhekar et al. Regulation of early T-lineage gene expression and developmental progression by the progenitor cell transcription factor. Genes & Development 29:832–848 (2015)  FLDN1, FLDN2a, FLDN2b, ThyDN3, ThyDP. ChIP-seq using Ab against PU.1. Zhang J. et al. Dynamic transformations of genome-wide epigenetic marking and transcriptional contr
- HEB_E2A: levels 0-1. -Pu.1: Thy1+ fetal thymocytes; PU.1 OE + mRNA expression analysis. Franco, C. B. et al. Notch/Delta signaling constrains reengineering of pro-T cells by PU.1. Proc. Natl. Acad. Sci. U. S. A. 103, 11993–8 (2006).  - Id2: E47+/+ and E47-/- FL derived CLP (Flt3+), CLP (Flt3-) in OP9-DL4 and OP9 culture; mRNA expression analysis. Pereira de Sousa A. et al. Inhibitors of DNA binding proteins restrict T cell potential by repressing Notch1 expression in Flt3-negative common lymphoid progenitors. J Immunol 189(8):3822-3830.  - Id3: E47+/+ and E47-/- FL derived CLP (Flt3+), CLP (Flt3-) in OP9-DL4 and O
- Bcl11b: levels 0-1. -IL-7: Bcl11b-/- LSK; Bcl11b OE and subsequent in vitro diff into T cells (DLL4-IL7 medium), IL-7 drop, mRNA analysis, Ikawa, T. et al. An essential developmental checkpoint for production of the T cell lineage. Science 329, 93–6 (2010). http://www.ncbi.nlm.nih.gov/pubmed/20595615  -Gfi1b: K562 myeloid leukemic line (naturally Gfi1b OE); Gfi1b KD + mRNA expression profiling. Koldehoff, M., Zakrzewski, J. L., Klein-Hitpass, L., Beelen, D. W. & Elmaagacli, A. H. Gene profiling of growth factor independence 1B gene (Gfi-1B) in leukemic cells. Int. J. Hematol. 87, 39–47 (2008).  -Notch: Thy1+ feta
- Runx1: levels 0-2. - Ikaros: Ikaros-/- adult DN thymocytes, mRNA expression analysis. Chari, S. & Winandy, S. Ikaros regulates Notch target gene expression in developing thymocytes. J. Immunol. 181, 6265–74 (2008).  - Notch signalling: Delta Thy+ fetal thymocytes, in vitro culture (+/-DL1) + mRNA expression analysis. Franco, C. B. et al. Notch/Delta signaling constrains reengineering of pro-T cells by PU.1. Proc. Natl. Acad. Sci. U. S. A. 103, 11993–8 (2006).  Notch1 Bcl2 transgenic thymocytes; in vitro culture (+/- DL1) + mRNA expression analysis. Taghon, T., Yui, M. a & Rothenberg, E. V. Mast cell lineage dive
- Lef1: levels 0-2. -IL7: IL7Ra transgenic immature thymocytes, IL-7 stimulation + mRNA expression analysis, Yu, Q., Erman, B., Park, J., Feigenbaum, L. & Singer, A. IL-7 Receptor Signals Inhibit Expression of Transcription Factors TCF-1 , LEF-1 , and ROR ␥ t : Impact on Thymocyte Development The Journal of Experimental Medicine. 200, (2004).  - Gata 3: Bcl2-transgenic thymocytes, Gata3 OE and culture with OP9 stromal cells or OP9-DL1 (to assess Gata3 Notch-dep and indep functions), mRNA analysis, Taghon, T., Yui, M. a & Rothenberg, E. V. Mast cell lineage diversion of T lineage precursors by the essential T cell
- Gfi1: levels 0-1. -Ikaros: Ikaros-/- LSK with Gfi1-GFP reporter, mRNA expression analysis. Spooner, C. J., Cheng, J. X., Pujadas, E., Laslo, P. & Singh, H. A recurrent network involving the transcription factors PU.1 and Gfi1 orchestrates innate and adaptive immune cell fates. Immunity 31, 576–86 (2009).  -Gfi1b: E2A-/-Tcell lymphoma; Gfib OE + mRNA expression analysis. Xu, W. & Kee, B. L. Growth factor independent 1B (Gfi1b) is an E2A target gene that modulates Gata3 in T-cell lymphomas. Blood 109, 4406–14 (2007).  Gfi1b transgenic thymocytes; mRNA expression analysis. Doan, L. L. et al. Targeted transcription